Relations of Homo sapiens BID in Comparative Toxicogenomics Database, through Pathway Commons (part 2 of 2)
This database curates links between chemicals and genes. Its gene-to-gene pairs are inferred by rule, often only because both genes are linked to the same chemical, so the cited papers may not show a direct effect.

BID has its state changed by SLC9A1 [PMID 15505089, 15571967, 15799720, 15868924, 15870702, 15958570 and 11 more]; SLCO1A2 [PMID 16158945, 16794257, 17876056, 18359480, 18377872, 19481559 and 6 more]; SLCO1B1 [PMID 12576300, 15663564, 15705602, 16046661, 16158945, 16219905 and 31 more]; SLCO1B3 [PMID 12576300, 15663564, 15705602, 16046661, 16158945, 16432164 and 25 more]; SLCO2A1 [PMID 16158945, 16794257, 17876056, 18359480, 18377872, 19481559 and 6 more]; SLCO2B1 [PMID 15705602, 16046661, 16158945, 16794257, 17876056, 18359480 and 16 more]; SLCO5A1 [PMID 16158945, 16794257, 17876056, 18359480, 18377872, 19481559 and 6 more]; SMAD2 [PMID 17879260, 20237495, 22615136, 23482746]; SMAD3 [PMID 17879260, 20237495, 22615136, 23482746]; SMIM1 [PMID 21750178, 23720494]; SMOX [PMID 17222828, 18951912, 23707493]; SNCA [PMID 15234109, 15799720, 16157298, 16219905, 16647178, 19032594 and 6 more]; SOD1 [PMID 8824885, 12489993, 15126337, 15799720, 16157298, 16647178 and 4 more]; SOD2 [PMID 10464329, 11297530, 11929863, 12031898, 12361705, 12538496 and 37 more]; SP1 [PMID 16421179, 18556457, 21252392, 21697648, 23485651]; SPHK1 [PMID 19284563]; SRC [PMID 15126337, 18296501]; STC1 [PMID 19464277, 23660334, 25370841]; STIM1 [PMID 18439569, 19284563]; STK17A [PMID 19464277, 21489989, 23660334]; SULT1E1 [PMID 12574206, 16413991, 19095654, 31278978]; SULT2A1 [PMID 19054763]; TAB2 [PMID 12576300, 17265450]; TF [PMID 16988841, 21194614, 24998637]; TGFA [PMID 9263032, 11527950, 19284563].
BID has its state changed by TGFB1 [PMID 11260395, 11710721, 12574206, 14732287, 15703175, 16219905 and 17 more]; TGFBI; THPO [PMID 19464277, 20523355, 23660334]; TLR4 [PMID 17879260, 20237495, 31226360]; TNF [PMID 7532385, 7534305, 7956951, 9176145, 9374527, 9535218 and 78 more]; TNFRSF10A [PMID 17437844, 25930665]; TNFRSF10B [PMID 18089714, 21362627, 25930665]; TNFSF10 [PMID 10568827, 10779637, 10891390, 11750847, 12414664, 12780785 and 42 more]; TP53 [PMID 12851490, 12967322, 15059885, 15880691, 16219905, 19464277 and 4 more]; TPH1 [PMID 11076827, 17203304, 18405062]; TRAP1 [PMID 16927372, 19464277, 23660334]; TRPA1 [PMID 17314320, 17684094, 19284563, 19507004]; TRPC1 [PMID 19284563, 24953315]; TRPC6 [PMID 11535132, 14551041, 19284563, 21562303]; TRPM2 [PMID 19284563, 22036725]; TRPM7 [PMID 10970901, 16606632, 19284563, 19515901, 30770447, 32080757]; TRPV1 [PMID 11606325, 12576300, 16597917, 17265450, 17332266, 17508023 and 3 more]; TRPV2 [PMID 19284563]; TRPV4 [PMID 18355916, 19284563]; TRPV5 [PMID 10970901, 16606632, 19284563, 23747339, 23968883]; TRPV6 [PMID 10970901, 16606632, 17292493, 19284563, 19996302, 21146870 and 2 more]; TUBA4A [PMID 12432279, 28478440]; TXN [PMID 17654042, 19464277, 20812253, 23660334]; TXNRD1 [PMID 19464277, 23660334, 29416738]; TYR [PMID 16219905, 19464277, 20685355, 23660334].
BID has its state changed by UBE2E2 [PMID 12576300, 17265450, 27281273]; UCP2 [PMID 12858170, 19464277, 23660334]; UROD [PMID 19464277, 21270338, 23660334]; USP39 [PMID 19464277, 23660334, 34822033]; VDAC1 [PMID 19464277, 23660334, 32546528]; VDAC2 [PMID 19464277, 23660334, 32546528]; VDR [PMID 16051694, 25963508]; VEGFA [PMID 12855698, 14551041, 15799720, 16157298, 16647178, 19284563 and 5 more]; VIP [PMID 19926922, 22615136, 23482746]; VPS26A [PMID 12576300, 17265450, 27281273]; XBP1 [PMID 19464277, 21138464, 23660334]; XDH [PMID 15126337, 19158351, 19464277, 20888885, 23660334]; XPC [PMID 12576300, 17265450, 26655675]; YAP1 [PMID 26894857]; YWHAZ [PMID 12388107, 19587355, 35945655].
BID is affected by (+)-Tetrandrine [PMID 26822499]; (+)-alpha-viniferin [PMID 16158945]; (+)-catechin [PMID 20206613]; (-)-anisomycin [PMID 18241849]; (-)-gambogic acid [PMID 24291039]; (-)-matairesinol [PMID 19935713]; (S)-amphetamine [PMID 23820845]; 1'-acetoxychavicol acetate [PMID 15905586]; 1,4-benzoquinone [PMID 32478940]; 1,4-naphthoquinone [PMID 20138029]; 1-nitropyrene [PMID 12393170]; 12-HETE [PMID 25600587]; 14-Deoxy-11,12-didehydroandrographolide [PMID 27089844]; 15-deoxy-delta(12,14)-prostaglandin J2 [PMID 15498850, 20174873]; 17beta-estradiol [PMID 12574206, 16413991, 19095654, 19426747, 20106945, 30165855 and 1 more]; 2,2',4,4'-Tetrabromodiphenyl ether [PMID 27589474]; 2-(2-amino-3-methoxyphenyl)chromen-4-one [PMID 19074641, 20696234, 21964635, 25888188]; 2-acetamidofluorene [PMID 11960367]; 2-deoxy-D-glucose [PMID 23041229]; 2-hydroxyethyl methacrylate [PMID 19176594]; 28-deoxonimbolide [PMID 21381696]; 3,4-methylenedioxymethamphetamine [PMID 23820845]; 3-(4,5-dimethylthiazol-2-yl)-2,5-diphenyltetrazolium bromide [PMID 22401948]; 3-chloropropane-1,2-diol [PMID 28070108]; 3-methyladenine [PMID 26853465].
BID is affected by 4'-epidoxorubicin [PMID 23867903]; 4,5,6,7-TETRABROMOBENZOTRIAZOLE [PMID 16489027]; 4-Nerolidylcatechol [PMID 22372875]; 4-hydroxyphenyl retinamide [PMID 16230421, 17273769]; 4-nitro-m-cresol [PMID 29307546]; 4-phenylbutyric acid [PMID 31364909]; 5-aminolevulinic acid [PMID 21138480]; 5-aza-2'-deoxycytidine [PMID 18636160, 19732952, 21771726, 23300844]; 5-fluorouracil [PMID 10568827, 10779637, 10891390, 12414664, 14607657, 15754201 and 7 more]; 6-O-methylguanine [PMID 29666243]; 6-formylpterin [PMID 16019850]; 6-oxocampestanol [PMID 32001316]; 9-Methoxycamptothecin [PMID 23369935]; 9-cis-retinoic acid [PMID 16449964]; ABT-737 [PMID 20104024]; Ala-Gln [PMID 16368960]; Aloe emodin [PMID 19928967]; Arsenic [PMID 19945496, 33736254]; Arsenic Trioxide [PMID 10648417, 10721769, 12148893, 12684647, 12851490, 12975549 and 29 more]; B 581 [PMID 12085227]; BAPTA [PMID 18191430]; BAY11-7085 [PMID 32652169]; BKM120 [PMID 31539632]; Benzo[a]pyrene-7,8-diol [PMID 15698582]; Berbamine [PMID 19960011].
BID is affected by Beta-Solamarine [PMID 17619073]; Bisphenol A diglycidyl ether [PMID 12788809, 15698426]; CD437 [PMID 10766194, 16024638]; CGP 52608 [PMID 28238834]; Ca ++ [PMID 19284563]; Calcimycin [PMID 25410152]; Carnitine [PMID 32478940]; Cinobufotalin [PMID 22898211]; Clonidine [PMID 28115640]; Copper [PMID 20931265, 20971185, 21750178, 22951949, 30911355]; DDE [PMID 19545618, 24576310]; Dasatinib [PMID 19398150]; Destruxin B [PMID 23751424]; Dictamnine [PMID 34861243]; Dithiothreitol [PMID 7491977, 16219905]; Docetaxel [PMID 16361572, 33775687]; EC 3.4.21.4 (trypsin) inhibitor [PMID 19481592]; Echimidine [PMID 29458164]; Echinocystic acid [PMID 15863893]; Eicosapentaenoic Acid [PMID 15698426, 35395232]; Evodiamine [PMID 15710601]; Glucose [PMID 12388107, 19587355, 33962019]; Glyphosate [PMID 31295307]; Grifolin [PMID 15949805]; Honokiol [PMID 15802533].
BID is affected by L-ascorbic acid [PMID 17879260, 23711929, 29992683]; LY294002 [PMID 15942663, 20856197, 27032576]; Lithium [PMID 11756416, 15475000]; Lupiwighteone [PMID 31604113]; N,N,N',N'-tetrakis(2-pyridylmethyl)ethylenediamine [PMID 16606632, 17979179]; N,N-dimethylsphingosine [PMID 19284563]; N-(p-amylcinnamoyl)anthranilic acid [PMID 35395232]; N-acetyl-L-cysteine [PMID 7491977, 8760145, 15139008, 16169029, 17574045, 18457675 and 9 more]; N-acetylsphingosine [PMID 12853972]; N-benzyloxycarbonyl-L-leucyl-L-leucyl-L-leucinal [PMID 15498850, 18457675]; N-methyl-4-phenylpyridinium [PMID 27957685]; N-tosyl-L-phenylalanyl chloromethyl ketone [PMID 10467400, 10616907, 10640779, 12016129, 17136479]; NORCANTHARIDIN [PMID 20040369, 21266192, 29193574]; NS-398 [PMID 12414664]; Niacin [PMID 18550065]; Nicotinic acid [PMID 18550065]; Niflumic acid [PMID 21067863]; Nonidet P-40 [PMID 26552463]; Panduratin A [PMID 16497706]; Parthenin [PMID 25196075]; Pemetrexed [PMID 19351772]; Pendulone [PMID 35288263]; Pentoxifylline [PMID 20804743]; Pramanicin [PMID 23441183]; Resveratrol [PMID 12925042, 15489888, 15763656, 16617056, 16731767, 18222423 and 20 more].
BID is affected by Rhein [PMID 21457705]; Riluzole [PMID 19528481]; Ro 31-8220 [PMID 18054255]; Rosmarinic Acid [PMID 36863647]; S-(1,2-dichlorovinyl)-L-cysteine [PMID 29129777]; S-allylcysteine [PMID 31067004]; S-nitrosoglutathione [PMID 20153346]; SB 203580 [PMID 10873158, 18457675, 18599499, 22644961, 27032576]; SB 415286 [PMID 15475000, 15942663]; SM-164 [PMID 34523043]; Salmeterol xinafoate [PMID 15536434]; Selenium [PMID 12432279]; Sesamol [PMID 27270451]; Silver [PMID 21611810]; Spiruchostatin A [PMID 25078973]; Suillin [PMID 19616521]; Terfenadine [PMID 15288570, 16569656]; Thioctic Acid [PMID 27544635]; Thymol [PMID 21640085]; Tiron [PMID 17395010, 19481559]; Trolox [PMID 23711929]; U0126 [PMID 16972261, 22706169, 27032576]; Zinc deficiency [PMID 16606632]; acetochlor [PMID 25291404]; acetylsalicylic acid [PMID 11034327, 15489888, 15976387, 18483385, 21171083].
BID is affected by acid [PMID 19074641]; aclacinomycin A [PMID 20399885]; acrolein [PMID 17222828, 18951912]; acrylamide [PMID 32763439]; actinomycin D [PMID 11535817]; adenosine [PMID 16469385, 17303086]; alantolactone [PMID 22721982]; alborixin [PMID 27378626]; all-trans-acitretin [PMID 18624760]; all-trans-retinoic acid [PMID 16242776, 18098270, 23724009]; alpha-mangostin [PMID 24480042]; alpinumisoflavone [PMID 23850732]; alvocidib [PMID 11464216, 12170773, 12231544, 15634644, 16951203]; amiloride [PMID 15607733]; amiodarone [PMID 21292685]; amlodipine [PMID 16516327]; andrographolide [PMID 19097688, 24563380]; anthra[1,9-cd]pyrazol-6(2H)-one [PMID 16972261, 19074641, 20534739, 21138480, 25888188, 28474156]; antimycin A [PMID 33512557]; aprepitant [PMID 30145367]; arachidonic acid [PMID 19720122]; aripiprazole [PMID 31476115]; asarone [PMID 29174417]; atorvastatin [PMID 15705602]; atrazine [PMID 22378314].
BID is affected by azadirachtin A [PMID 20429769]; azadiradione [PMID 21381696]; bafilomycin A1 [PMID 26853465]; bendamustine [PMID 12948851]; benzene-1,2,4-triol [PMID 23776099]; benzo[a]pyrene [PMID 12393170, 15698582, 16041517, 22228805, 27329536, 32234424]; benzo[a]pyrene diol epoxide I [PMID 15698582]; benzo[e]pyrene [PMID 18586875, 19899995]; benzophenanthridine [PMID 23117580]; berberine [PMID 20656010]; betulinic acid [PMID 26772157, 29454615]; bis(2-chloroethyl) sulfide [PMID 16738803, 20226831]; bis(2-ethylhexyl) phthalate [PMID 22155658]; bisphenol A [PMID 22576693, 25454643, 30036487, 30841469, 31387175, 33376534 and 1 more]; bisphenol F [PMID 33916708]; boric acid [PMID 34175401]; borrelidin [PMID 14563161]; bortezomib [PMID 12893773, 12902978, 15070698, 15173093, 15930312, 16230421 and 11 more]; bosentan [PMID 12388107]; brassinolide [PMID 20833159]; bupropion [PMID 21354251]; busulfan [PMID 18339423, 19732952]; butan-1-ol [PMID 19284563]; butein [PMID 35130734]; cadmium atom [PMID 10970901, 28949029, 33559965].
BID is affected by cadmium dichloride [PMID 16421179, 21252392, 21457566, 21697648, 21787858, 23485651 and 1 more]; cadmium sulfide [PMID 27866839]; caffeine [PMID 16777994]; calcitriol [PMID 22615136]; calyculin a [PMID 12853972]; camptothecin [PMID 15475000, 15958570, 19481069, 19633536, 34635930]; cannabidiol [PMID 27932991]; capsaicin [PMID 19502594, 22200406]; carbamazepine [PMID 24752500, 25979313]; casticin [PMID 27862857, 29098808, 32270916]; catechol [PMID 23776099]; celecoxib [PMID 12824303, 15197583, 15489888, 15499625, 20104024]; cerivastatin [PMID 15705602]; chalcones [PMID 30576621]; chelator [PMID 30911355]; chelerythrine [PMID 12388107, 19074641]; chlorambucil [PMID 11675354]; chloroacetaldehyde [PMID 17035713]; chloroquine [PMID 15139008]; chondroitin sulfate [PMID 17879260]; chromium(6+) [PMID 25448439]; chrysazin [PMID 21126053]; chrysin [PMID 18457675, 20457140]; ciglitazone [PMID 17425601, 21067863]; cimetidine [PMID 17273750, 20127008].
BID is affected by cinnamaldehyde [PMID 15964311]; ciprofloxacin [PMID 11875713]; cisplatin [PMID 16009487, 16803524, 17574045, 17619073, 19351772, 19590723 and 14 more]; cladribine [PMID 11672427, 12948851, 21679466]; clavulone II [PMID 15920677]; cobalt dichloride [PMID 16374551, 19320972]; copper(II) chloride [PMID 17211630]; cordycepin [PMID 21310227]; coumarin [PMID 32578917]; crocidolite asbestos [PMID 22608188]; crocin-1 [PMID 32886819]; curcumin [PMID 12216086, 12388107, 15489888, 16173963, 16219905, 16243823 and 7 more]; cycloheximide [PMID 11535817, 12760867, 12925536, 15924153]; cyclosporin A [PMID 15548389, 20106945]; cylindrospermopsin [PMID 23726867]; cytarabine [PMID 12780785, 12853972, 18549619]; dabrafenib [PMID 27458080]; daunorubicin [PMID 12780785]; deguelin [PMID 33512557]; delphinidin [PMID 25954945, 30125548]; demethoxyfumitremorgin C [PMID 28359723]; deoxynivalenol [PMID 18599499, 22269384]; desferrioxamine B [PMID 16374551, 33962019]; dexamethasone [PMID 10467400, 11399061, 15489888, 15576458, 17070682]; dexmedetomidine [PMID 18724006].
BID is affected by diallyl trisulfide [PMID 22578287, 22595511]; dibenziodolium [PMID 33577942]; diclofenac [PMID 14609740, 15489888, 18191430, 20237495, 24752500, 27313093]; dicoumarol [PMID 10531305]; dieckol [PMID 31291034]; diethyldithiocarbamic acid [PMID 22951949]; diethylstilbestrol [PMID 16413991]; dimethyl fumarate [PMID 26683377]; dioscin [PMID 22334414]; diosgenin [PMID 16331273]; dipyridamole [PMID 17303086]; docosahexaenoic acid [PMID 15698426, 27329536]; dodecanoic acid [PMID 18413660]; donepezil hydrochloride [PMID 20522977]; dorsomorphin [PMID 27188386]; doxorubicin [PMID 15505089, 15571967, 15799720, 15868924, 15870702, 15958570 and 14 more]; ellipticine [PMID 21843585]; emodin [PMID 27032576]; enzyme inhibitor [PMID 23301498]; esculetin [PMID 19428345]; etoposide [PMID 15475000, 19426747, 21801448]; farrerol [PMID 35833306]; fenvalerate [PMID 28949029]; fexofenadine [PMID 15663564]; fisetin [PMID 21216935, 21964635, 28181380].
BID is affected by flavones [PMID 20674374]; flavonols [PMID 28235426]; flubendazole [PMID 32652169]; flufenamic acid [PMID 27957685]; fluticasone [PMID 15536434]; fluvastatin [PMID 24964743]; formononetin [PMID 23867903]; fucoidan [PMID 16201850]; gallium atom [PMID 21194614]; garcinol [PMID 16052481]; gastrin-17 [PMID 15623601]; gedunin [PMID 21381696]; gemcitabine [PMID 12479703, 14750167, 17159604, 17671697, 18089714, 26894857]; genistein [PMID 18546268, 19497411, 22228119, 24299158, 27156127, 30056207]; gingerol [PMID 25034532]; glutathione [PMID 16219905]; glycyrrhizinic acid [PMID 35844403]; guggulsterone [PMID 15322087, 17475222]; helenalin [PMID 15930313, 16024638, 18413660]; heterocyclic compound [PMID 19014919, 26683377]; hexadecanoic acid [PMID 33736254]; homocysteine [PMID 25888188]; hyaluronic acid [PMID 17879260, 20237495]; hydrogen peroxide [PMID 15799720, 16157298, 16647178, 21431366]; hydroquinone [PMID 23288922, 23776099].
BID is affected by ibuprofen [PMID 9890559, 15489888]; icariin [PMID 17499557]; icariside II [PMID 19289254]; idelalisib [PMID 31445927]; imatinib methanesulfonate [PMID 12231544]; indole-3-methanol [PMID 15811958, 16082211, 21948866, 32070777]; indometacin [PMID 15489888, 15812552]; ionomycin [PMID 12165276]; irinotecan [PMID 15754201, 16432164, 18182997]; iron(2+) sulfate (anhydrous) [PMID 17879260]; isoflavones [PMID 18640131]; isoliquiritigenin [PMID 15729620, 16158945]; isovitexin 8-C-beta-glucoside [PMID 26084452]; ivermectin [PMID 32959892]; juglone [PMID 20138029, 29992683]; lificiguat [PMID 19481069]; lipopolysaccharide [PMID 10531305, 10640779, 11739238, 12135912, 14670622, 15375559 and 25 more]; lithocholic acid [PMID 19054763]; lonafarnib [PMID 15090542]; lonidamine [PMID 20605902, 21889928]; lovastatin [PMID 15180944, 15705602]; luteolin [PMID 15334063, 16140950, 25448439]; luteolin 7-O-beta-D-glucoside [PMID 34165247]; luteolin 7-O-neohesperidoside [PMID 26084452]; mancozeb [PMID 22824503].
BID is affected by maneb [PMID 18266926, 22824503]; mangiferin [PMID 37455591]; masoprocol [PMID 17645780]; melatonin [PMID 19012662, 19552762, 21431366, 33962019]; mercaptoethanol [PMID 7491977]; metformin [PMID 15531508]; methamphetamine [PMID 23820845, 29802913]; methyl caffeate [PMID 26415618]; methyl methanesulfonate [PMID 23649840]; methylarsonous acid [PMID 19945496, 20045430, 20886546]; mevalonic acid [PMID 24964743]; mifepristone [PMID 12645856, 17070682, 17584828]; mitomycin C [PMID 10960761, 17094455, 17530733, 29458164]; mitoxantrone [PMID 12948851, 32894303]; molybdenum atom [PMID 26391003]; morphine [PMID 11590188, 19070643]; muramyl dipeptide [PMID 18413660]; naphthoquinone [PMID 23811387]; naproxen [PMID 15489888]; nelfinavir [PMID 20105315]; neoxanthin [PMID 17186379]; neurotensin [PMID 17000667]; nickel atom [PMID 24768652, 25583101]; nickel sulfate [PMID 16780908, 17636246]; niclosamide [PMID 20215516].
BID is affected by nimesulide [PMID 19360361]; nitric oxide [PMID 15126337]; nitrogen oxide [PMID 16041517]; nitroprusside [PMID 16374551, 17067557]; norfloxacin [PMID 32320760]; obeticholic acid [PMID 27939613]; ochratoxin A [PMID 24755393, 27193732]; okadaic acid [PMID 31926150]; oleandrin [PMID 24172227]; oleanolic acid [PMID 20005942]; organometallic compound [PMID 18760261, 21194614, 26391003]; osthole [PMID 29319219]; oxaliplatin; oxidopamine [PMID 20851755]; ozone [PMID 12162464, 15064226, 23665308, 31476115]; paclitaxel [PMID 11716366, 14749477, 16168113, 18098270]; panobinostat [PMID 22923501]; paracetamol [PMID 12005112, 21420995, 25704631]; paraquat [PMID 18056701, 18266926, 18836921, 20506652, 20851755, 28414160 and 1 more]; parthenolide [PMID 16024633, 16921510, 18413660, 19284563, 20154269]; patulin [PMID 21844328, 33577942]; perfluorooctane-1-sulfonic acid [PMID 21075133]; perifosine [PMID 15781658]; pevonedistat [PMID 24634471]; phenethyl caffeate [PMID 15291876, 26562779].
BID is affected by phenethyl isothiocyanate [PMID 16054126, 32070777]; phenol [PMID 23776099]; phenylbutazone [PMID 15489888]; phenylephrine [PMID 31605733]; phenylmercury acetate [PMID 26272509, 27188386]; phorbol 13-acetate 12-myristate [PMID 12165276, 16174796, 16376386, 17767925, 17984113, 19284563 and 2 more]; phylloquinone [PMID 20301194]; platycodin D [PMID 16631160, 20412017, 23867902]; poly(I:C) [PMID 19563882, 21418039]; polyphenol [PMID 24021570]; polyphosphates [PMID 27458080, 27481191]; prazosin [PMID 26449523]; prodigiosin [PMID 31077745]; progesterone [PMID 18037150, 22615136, 23482746]; propylparaben [PMID 24481588]; protoporphyrin [PMID 16051694]; psoralen [PMID 31364909]; pyrethrins [PMID 35321623]; pyrimethamine [PMID 18593930]; pyrogallol [PMID 19000662]; pyrrolidine dithiocarbamate [PMID 10661865, 11739238, 12016129, 12388107, 15382119, 17767925 and 2 more]; quercetin [PMID 16158945, 16794257, 17876056, 18359480, 18377872, 19481559 and 9 more]; quercetin 4'-O-beta-D-glucopyranoside [PMID 34116102]; raloxifene hydrochloride [PMID 16497877]; reactive oxygen species [PMID 19464277, 23660334].
BID is affected by regorafenib [PMID 30801954]; ribavirin [PMID 12760867]; rifampicin [PMID 11958592, 12645856]; rigosertib [PMID 19198627, 25316768]; ritonavir [PMID 16174765]; rubimaillin [PMID 19716835]; safrole [PMID 21591240]; sanguinarine [PMID 19346183, 23660334, 24345465]; scoparone [PMID 16376386]; senecionine [PMID 29458164]; serotonin [PMID 11076827]; sesquiterpene [PMID 18070620]; silibinin [PMID 16777994]; simvastatin [PMID 15705602, 20883752]; sirolimus [PMID 15571967, 15767555]; sitaxentan [PMID 12388107]; sodium arsenite [PMID 12241537, 12676792, 16166651, 20886546, 22706169, 23069812 and 1 more]; sodium dichromate [PMID 18544562]; sorafenib [PMID 17909059, 20301194]; spiro compound [PMID 25320076]; spiruchostatin B [PMID 25078973]; staurosporine [PMID 19352495, 19552762, 29458164, 31926150]; sulfasalazine [PMID 9486988, 12135912, 15564333]; sulforaphane [PMID 21684301, 26833863, 29792947]; sulindac [PMID 15489888, 16159934, 21171083].
BID is affected by sulindac sulfide [PMID 11559570, 11912124, 12085227, 12203115, 12414664, 16886631]; sulindac sulfone [PMID 11559570]; tacrolimus hydrate [PMID 15548389]; tamoxifen [PMID 15489888, 17767197]; taurine [PMID 16579726]; tebufenpyrad [PMID 33512557]; temozolomide [PMID 17638900]; thapsigargin [PMID 22378314]; thiazoles [PMID 19014919]; thifluzamide [PMID 33512557]; thiosemicarbazone [PMID 20931265]; thymoquinone [PMID 31298468]; titanium dioxide [PMID 30320338]; topotecan [PMID 16516327, 20457140]; trichostatin A [PMID 12556448, 15781658, 24935251, 25232110, 28542535]; troglitazone [PMID 14508522, 17425601]; trovafloxacin [PMID 24097668]; tunicamycin [PMID 22378314]; ursodeoxycholic acid [PMID 16432164, 21362627]; ursolic acid [PMID 20005942]; valproic acid [PMID 19351772, 21771726, 22814014, 23179753, 25979313, 27188386 and 2 more]; vanadium molecular entity [PMID 26391003]; vanadyl sulfate; vorinostat [PMID 11535817, 11979447, 12893773, 15173093, 15754201, 15781658 and 13 more]; xanthohumol [PMID 26297991, 32070777].
BID is affected by zebularine [PMID 23320119]; zinc oxide [PMID 27544635]; zinc protoporphyrin [PMID 16051694]; zinc pyrithione [PMID 20151177]; zinc sulfate [PMID 16606632]; zingerone [PMID 31476248]; ziram [PMID 22159898]; zoledronic acid [PMID 19036117].
BID is in a complex with BAX; ESR1; RORA.